# Insulin family
Organism: Homo sapiens
Source: ICELLNET, subfamily

Members (8):
IGFBP7, IGFBPL1, INS, INSR, ISLR2, LEP, LTF, WFIKKN2